EC 3.4.22.38: cathepsin K (BRENDA) (part 15 of 16)
Reaction: Broad proteolytic activity. With small-molecule substrates and inhibitors, the major determinant of specificity is P2, which is preferably Leu, Met > Phe, and not Arg
Ki in Rattus norvegicus: 0.0000048 mM for N-[(1S)-3-methyl-1-([(4S)-3-oxo-1-[(3-pyridin-2-ylphenyl)acetyl]azepan-4-yl]carbamoyl)butyl]-5-(2-morpholin-4-ylethoxy)-1-benzofuran-2-carboxamide [Marquis 2001a]; 0.0000000099 mM for N-[(2S)-1-[[(4S,5S)-4,5-dimethyl-3-oxo-1-(pyridin-2-ylsulfonyl)azepan-4-yl]amino]-4-methyl-1-oxopentan-2-yl]-1-benzofuran-2-carboxamide (pH and temperature not specified in the publication) [Veber 2009]; 0.000000041 mM for relacatib (pH and temperature not specified in the publication) [Veber 2009]; 0.00000014 mM for N-[(2S)-1-[[(2R,4S)-2,4-dimethyl-3-oxo-1-(pyridin-2-ylsulfonyl)azepan-4-yl]amino]-4-methyl-1-oxopentan-2-yl]-1-benzofuran-2-carboxamide (pH and temperature not specified in the publication) [Veber 2009]; 0.00000016 mM for N-(4-methyl-1-oxo-1-[[3-oxo-1-(pyridin-2-ylsulfonyl)azepan-4-yl]amino]pentan-2-yl)-1-benzofuran-2-carboxamide (pH and temperature not specified in the publication) [Veber 2009]; 0.0000016 mM for N-[4-methyl-1-oxo-1-([2-oxo-3-[(pyridin-2-ylsulfonyl)amino]propyl]amino)pentan-2-yl]-1-benzofuran-2-carboxamide (pH and temperature not specified in the publication) [Veber 2009]
IC50 in Rattus norvegicus: 0.0000018 mM for 1-Isopropyl-2-methylpropyl (1S)-1-[oxo[(4-phenyl-1H-pyrazol-5-yl)amino]acetyl]pentylcarbamate (IC50: 1.8 nM) [Tavares 2004]; 0.0000055 mM for 1-Isopropyl-2-methylpropyl (1S)-1-[[(4-methyl-1H-pyrazol-5-yl)amino](oxo)acetyl]pentylcarbamate (IC50: 5.5 nM) [Tavares 2004]; 0.000011 mM for 1-Isopropyl-2-methylpropyl (1S)-1-[[(1-methyl-1H-pyrazol-3-yl)amino](oxo)acetyl]pentylcarbamate (IC50: 11 nM) [Tavares 2004]; 0.000012 mM for 1-Isopropyl-2-methylpropyl (1S)-1-[oxo[(3-phenyl-1H-pyrazol-5-yl)amino]acetyl]pentylcarbamate (IC50: 12 nM) [Tavares 2004]; 0.000013 mM for 1-Isopropyl-2-methylpropyl (1S)-1-[oxo(1H-pyrazol-5-ylamino)acetyl]pentylcarbamate (IC50: 13 nM) [Tavares 2004]; 0.00047 mM for 1-Isopropyl-2-methylpropyl (1S)-1-[oxo[(1-pyridin-4-yl-1H-pyrazol-5-yl)amino]acetyl]pentylcarbamate (IC50: 470 nM) [Tavares 2004]; 0.00079 mM for 1-Isopropyl-2-methylpropyl (1S)-1-[oxo[(1-phenyl-1H-pyrazol-5-yl)amino]acetyl]pentylcarbamate (IC50: 790 nM) [Tavares 2004]; 0.001 mM for 1-Isopropyl-2-methylpropyl (1S)-1-[[(1-isopropyl-1H-pyrazol-5-yl)amino](oxo)acetyl]pentylcarbamate (IC50: 0.001 mM) [Tavares 2004]; 0.0011 mM for 1-Isopropyl-2-methylpropyl (1S)-1-[[(1-cyclobutyl-1H-pyrazol-5-yl)amino](oxo)acetyl]pentylcarbamate (IC50: 0.0011 mM) [Tavares 2004]; 0.0011 mM for 1-Isopropyl-2-methylpropyl (1S)-1-[[(1-cyclopentyl-1H-pyrazol-5-yl)amino](oxo)acetyl]pentylcarbamate (IC50: 0.0011 mM) [Tavares 2004]; 0.0012 mM for 1-Isopropyl-2-methylpropyl (1S)-1-[[(1-cyclohexyl-1H-pyrazol-5-yl)amino](oxo)acetyl]pentylcarbamate (IC50: 0.0012 mM) [Tavares 2004]; 0.0012 mM for 1-Isopropyl-2-methylpropyl (1S)-1-[oxo[(1-pyridin-2-yl-1H-pyrazol-5-yl)amino]acetyl]pentylcarbamate (IC50: 0.0012 mM) [Tavares 2004]; 0.0015 mM for 1-Isopropyl-2-methylpropyl (1S)-1-[[(1-ethyl-1H-pyrazol-5-yl)amino](oxo)acetyl]pentylcarbamate (IC50: 0.0015 mM) [Tavares 2004]; 0.0016 mM for 1-Isopropyl-2-methylpropyl (1S)-1-[[[1-(3,3-dimethyl)-1H-pyrazol-5-yl]amino](oxo)acetyl]pentylcarbamate (IC50: 0.0016 mM) [Tavares 2004]; 0.0017 mM for 1-Isopropyl-2-methylpropyl (1S)-1-[[(1-methyl-1H-pyrazol-5-yl)amino](oxo)acetyl]pentylcarbamate (IC50: 0.0017 mM) [Tavares 2004]; 0.0017 mM for 1-Isopropyl-2-methylpropyl (1S)-1-[[[1-(cyclopropylmethyl)-1H-pyrazol-5-yl]amino](oxo)acetyl]pentylcarbamate (IC50: 0.0017 mM) [Tavares 2004]; 0.0027 mM for 1-Isopropyl-2-methylpropyl (1S)-1-[[(1-isobutyl-1H-pyrazol-5-yl)amino](oxo)acetyl]pentylcarbamate (IC50: 0.0027 mM) [Tavares 2004]; 0.0000078 mM for 7-(2,2-dimethylpropyl)-6-[(5-fluoro-2-oxospiro[indole-3,4'-piperidin]-1(2H)-yl)methyl]-7H-pyrrolo[2,3-d]pyrimidine-2-carbonitrile [Teno 2008b]
IC50 in Rattus norvegicus: 0.000012 mM for 7-(2,2-dimethylpropyl)-6-[(3-methyl-2,4-dioxo-1,3,8-triazaspiro[4.5]dec-8-yl)methyl]-7H-pyrrolo[2,3-d]pyrimidine-2-carbonitrile [Teno 2008b]; 0.000027 mM for 7-(2,2-dimethylpropyl)-6-[(2,4-dioxo-8-propyl-1,3,8-triazaspiro[4.5]dec-3-yl)methyl]-7H-pyrrolo[2,3-d]pyrimidine-2-carbonitrile [Teno 2008b]; 0.00003 mM for 7-(2,2-dimethyl-propyl)-6-(1,3-dioxo-2,8-diaza-spiro[4.5]dec-2-ylmethyl)-7H-pyrrolo[2,3-d] pyrimidine-2-carbonitrile [Teno 2008b]; 0.000044 mM for 7-(2,2-dimethylpropyl)-6-[(5-methoxy-2-oxospiro[indole-3,4'-piperidin]-1(2H)-yl)methyl]-7H-pyrrolo[2,3-d]pyrimidine-2-carbonitrile [Teno 2008b]; 0.000076 mM for 7-(2,2-dimethylpropyl)-6-[(2,4-dioxo-1,3,8-triazaspiro[4.5]dec-3-yl)methyl]-7H-pyrrolo[2,3-d]pyrimidine-2-carbonitrile [Teno 2008b]; for 6-[[4-(4-acetylpiperazin-1-yl)phenoxy]methyl]-7-(2-cyclohexylethyl)-7H-pyrrolo[2,3-d]pyrimidine-2-carbonitrile (IC50 is above 0.01 mM, Z-Phe-Arg-7-amido-4-methylcoumarin as substrate) [Irie 2008c]; for 6-[[4-(4-acetylpiperazin-1-yl)phenoxy]methyl]-7-[2-(4,4-difluorocyclohexyl)ethyl]-7H-pyrrolo[2,3-d]pyrimidine-2-carbonitrile (IC50 is above 0.01 mM, Z-Phe-Arg-7-amido-4-methylcoumarin as substrate) [Irie 2008c]; for 6-[[4-(4-acetylpiperazin-1-yl)-2-fluorophenoxy]methyl]-7-(2-cyclohexylethyl)-7H-pyrrolo[2,3-d]pyrimidine-2-carbonitrile (IC50 is above 0.01 mM, Z-Phe-Arg-7-amido-4-methylcoumarin as substrate) [Irie 2008c]; 0.0000076 mM for Mu-Leu-Hph-fluoromethylketone (pH and temperature not specified in the publication) [Desmarais 2009]; 0.00002 mM for L-873724 (pH and temperature not specified in the publication) [Desmarais 2009]; 0.000035 mM for benzyl [(2S)-1-{2-[(2-{(2S)-2-[(2-amino-3-phenylpropanoyl)amino]-4-methylpentanoyl}hydrazinyl)carbonyl]hydrazinyl}-4-methyl-1-oxopentan-2-yl]carbamate (pH and temperature not specified in the publication) [Desmarais 2009]; 0.000051 mM for relacatib (pH and temperature not specified in the publication) [Desmarais 2009]; 0.000056 mM for balicatib (pH and temperature not specified in the publication) [Desmarais 2009]; 0.000112 mM for odanacatib (pH and temperature not specified in the publication) [Desmarais 2009]; 0.000239 mM for K4b (pH and temperature not specified in the publication) [Desmarais 2009]; 0.000269 mM for Boc-Phe-Leu-NHNH-CO-NHNH-Leu-Z (pH and temperature not specified in the publication) [Desmarais 2009]; 0.000319 mM for NC-2300 (pH and temperature not specified in the publication) [Desmarais 2009]; 0.002106 mM for BML-244 (pH and temperature not specified in the publication) [Desmarais 2009]
IC50 in Rattus norvegicus: 0.002588 mM for dibenzyl [(2-oxopropane-1,3-diyl)bis{imino[(2S)-4-methyl-1-oxopentane-1,2-diyl]}]biscarbamate (pH and temperature not specified in the publication) [Desmarais 2009]
KM in Rattus norvegicus: 0.005 mM for carbobenzyloxy-Leu-Arg-4-methylcoumaryl-7-amide (pH 7.0, 37°C, recombinant mutant S134A/V160L) [Tada 2008]; 0.016 mM for carbobenzyloxy-Leu-Arg-4-methylcoumaryl-7-amide (pH 7.0, 37°C, recombinant mutant S134A) [Tada 2008]; 0.026 mM for carbobenzyloxy-Leu-Arg-4-methylcoumaryl-7-amide (pH 7.0, 37°C, recombinant mutant V160L) [Tada 2008]; 0.293 mM for carbobenzyloxy-Leu-Arg-4-methylcoumaryl-7-amide (pH 7.0, 37°C, recombinant wild-type enzyme) [Tada 2008]
kcat in Rattus norvegicus: 21.1 s-1 for carbobenzyloxy-Leu-Arg-4-methylcoumaryl-7-amide (pH 7.0, 37°C, recombinant mutant S134A/V160L) [Tada 2008]; 46.3 s-1 for carbobenzyloxy-Leu-Arg-4-methylcoumaryl-7-amide (pH 7.0, 37°C, recombinant mutant V160L) [Tada 2008]; 95.7 s-1 for carbobenzyloxy-Leu-Arg-4-methylcoumaryl-7-amide (pH 7.0, 37°C, recombinant wild-type enzyme) [Tada 2008]; 97.5 s-1 for carbobenzyloxy-Leu-Arg-4-methylcoumaryl-7-amide (pH 7.0, 37°C, recombinant mutant S134A) [Tada 2008]
Specific activity in Rattus norvegicus: cathepsin K activity is confirmed in dendritic cells [Asagiri 2008]
Function in Rattus norvegicus: physiological function (cathepsin K is essential for osteoclastogenesis) [Yamaguchi 2010]; physiological function (cathepsin K expression is essential for normal bone resorption) [Balkan 2009]
Expression in Rattus norvegicus: up-regulated (expression of cathepsin K is significantly increased (2.7-1.6fold) in the low-energy laser irradiated group on days 2-7 compared with those in the non-irradiated group) [Yamaguchi 2010]; down-regulated (inhibiting calcineurin or chelation of intracellular Ca2+, prevents the stimulation of CTSK expression by nuclear factor kappaB ligand) [Balkan 2009]; up-regulated (CTSK expression is stimulated by nuclear factor kappaB ligand. Both, nuclear factor kappaB ligand treatment and overexpression of nuclear factor of activated T-cells c1 dramatically enhances CTSK promoter activity. Proximal nuclear factor of activated T-cells binding sites play a significant role in the nuclear factor of activated T-cells c1-mediated stimulation of CTSK gene expression by nuclear factor kappaB ligand) [Balkan 2009]
Localisation in Rattus norvegicus: lysosome [Gauthier 2008, Boyd 2009]
Source tissue in Rattus norvegicus: osteoclast [Tavares 2004, Gauthier 2008]; plasma [Lecaille 2007]; bone [Tsuchiya 2008]; odontoclast (on the dental root side, expression pattern of cathepsin K, high expression level in the age of 4-5 weeks, when physiological root resorption occurs actively, co-expression with matrix metalloproteinase-9) [Tsuchiya 2008]; osteoclast (localized on the surface of alveolar bone, expression pattern of cathepsin K, no co-expression with matrix metalloproteinase-9) [Tsuchiya 2008]; tooth [Tsuchiya 2008]; hepatocyte [Gauthier 2008]; liver [Gauthier 2008, Rodnick 2014]; bladder [Rodnick 2014]; brain [Rodnick 2014]; heart [Rodnick 2014]; muscle [Rodnick 2014]
Variants in Rattus norvegicus: S134A (site-directed mutagenesis of the rat residue Ser to the correspondent Ala of the human sequence, the mutant looses the P2 Hyp specificity) [Tada 2008]; S134A/V160L (site-directed mutagenesis of the rat residues Ser and Val to the correspondent Ala and Leu, respectively, of the human sequence, the mutant looses the P2 Hyp specificity) [Tada 2008]; V160L (site-directed mutagenesis of the rat residue Val to the correspondent Leu of the human sequence, the mutant looses the P2 Hyp specificity) [Tada 2008]
Subunits in Rattus norvegicus: the human sequence contains Tyr at S3 positions 61 and 67, and residues Met, Ser, Val, Ala, and Leu at S2 positions 68, 134, 160, 163, and 209, respectively, comparison with the human enzyme [Tada 2008]
pH optimum in Rattus norvegicus: 5.5 (assay at) [Lecaille 2007]; 7 (assay at) [Tada 2008]
Temperature optimum in Rattus norvegicus: 28 °C (assay at) [Lecaille 2007]; 25-37 °C (assay at, substrate dependently) [Tada 2008]
Cloning in Rattus norvegicus: expressed in Pichia pastoris [Lecaille 2007]; recombinant expression in Tn cells [Tada 2008]; expressed in RAW-264.7 cells [Balkan 2009]
Application in Rattus norvegicus: medicine (it is shown that cathepsin K acts as a potent kinin-degrading enzyme in bloodstream. Contrary to cathepsin L, cathepsin K attenuates kallikrein-induced decrease of rat blood pressure, and reduces the hypotensive effect of bradykinin in a dose-dependant manner) [Lecaille 2007]; medicine (the results suggest that cathepsin K plays an important role in the immune system and serves as a valid therapeutic target in autoimmune diseases) [Asagiri 2008]; medicine (cathepsin K is a target for the pharmacological treatment of osteoporosis) [Desmarais 2009]
Names used in Rattus norvegicus: cathepsin K [Lecaille 2007, Asagiri 2008, Irie 2008c]; Cat K [Gauthier 2008, Boyd 2009, Irie 2008c, Desmarais 2009]; catK [Yamaguchi 2010]; CTSK [Yamaguchi 2010, Balkan 2009]

Protein in Paralichthys olivaceus: B2Z447 (olive flounder) [Je 2009]
Natural substrates and products in Paralichthys olivaceus: collagen I + H2O -> ? [Je 2009]; collagen II + H2O -> ? [Je 2009]; collagen III + H2O -> ? [Je 2009]; Collagen IV + H2O -> ? [Je 2009]; collagen VI + H2O -> ? [Je 2009]
Substrates and products in Paralichthys olivaceus: Ala-Ala-Phe-7-amido-4-methylcoumarin + H2O -> Ala-Ala-Phe + 7-amino-4-methylcoumarin (31.29% activity compared to benzyloxycarbonyl-Gly-L-Pro-L-Arg-7-amido-4-methylcoumarin) [Je 2009]; benzyloxycarbonyl-Arg-Arg-7-amido-4-methylcoumarin + H2O -> benzyloxycarbonyl-Arg-Arg + 7-amino-4-methylcoumarin (47.92% activity compared to benzyloxycarbonyl-Gly-L-Pro-L-Arg-7-amido-4-methylcoumarin) [Je 2009]; benzyloxycarbonyl-Gly-Gly-Arg-7-amido-4-methylcoumarin + H2O -> benzyloxycarbonyl-Gly-Gly-Arg + 7-amino-4-methylcoumarin (89.78% activity compared to benzyloxycarbonyl-Gly-L-Pro-L-Arg-7-amido-4-methylcoumarin) [Je 2009]; benzyloxycarbonyl-Gly-L-Pro-L-Arg-7-amido-4-methylcoumarin + H2O -> benzyloxycarbonyl-Gly-L-Pro-L-Arg + 7-amino-4-methylcoumarin (100% activity) [Je 2009]; benzyloxycarbonyl-Leu-Leu-Glu-7-amido-4-methylcoumarin + H2O -> benzyloxycarbonyl-Leu-Leu-Glu + 7-amino-4-methylcoumarin (23.91% activity compared to benzyloxycarbonyl-Gly-L-Pro-L-Arg-7-amido-4-methylcoumarin) [Je 2009]; benzyloxycarbonyl-Phe-Arg-7-amido-4-methylcoumarin + H2O -> benzyloxycarbonyl-Phe-Arg + 7-amino-4-methylcoumarin (71.17% activity compared to benzyloxycarbonyl-Gly-L-Pro-L-Arg-7-amido-4-methylcoumarin) [Je 2009]; cathepsin K is not able to hydrolyze protein substrates such as azocasein, fibrinogen, and bovine serum albumin [Je 2009]; N-succinyl-Ala-Ala-Pro-Phe-7-amido-4-methylcoumarin + H2O -> N-succinyl-Ala-Ala-Pro-Phe + 7-amino-4-methylcoumarin (24.13% activity compared to benzyloxycarbonyl-Gly-L-Pro-L-Arg-7-amido-4-methylcoumarin) [Je 2009]; N-succinyl-Ile-Ala-7-amido-4-methylcoumarin + H2O -> N-succinyl-Ile-Ala + 7-amino-4-methylcoumarin (17.34% activity compared to benzyloxycarbonyl-Gly-L-Pro-L-Arg-7-amido-4-methylcoumarin) [Je 2009]; N-succinyl-Leu-Leu-Val-Tyr-7-amido-4-methylcoumarin + H2O -> N-succinyl-Leu-Leu-Val-Tyr + 7-amino-4-methylcoumarin (25.03% activity compared to benzyloxycarbonyl-Gly-L-Pro-L-Arg-7-amido-4-methylcoumarin) [Je 2009]; N-succinyl-Leu-Tyr-7-amido-4-methylcoumarin + H2O -> N-succinyl-Leu-Tyr + 7-amino-4-methylcoumarin (31.57% activity compared to benzyloxycarbonyl-Gly-L-Pro-L-Arg-7-amido-4-methylcoumarin) [Je 2009]
Metals and ions in Paralichthys olivaceus: Ca2+ (390.04% relative activity at 1 mM) [Je 2009]; K+ (332.4%7 relative activity at 1 mM) [Je 2009]; Mg2+ (125.02% relative activity at 5 mM) [Je 2009]
Activators (+) in Paralichthys olivaceus: Brij 35 (245.48% relative activity at 0.01% (v/v)) [Je 2009]; SDS (135.84% relative activity at 0.01% (w/v)) [Je 2009]; Triton X-100 (218.51% relative activity at 0.05% (v/v)) [Je 2009]; Tween 20 (218.04% relative activity at 0.05% (v/v)) [Je 2009]
Inhibitors (-) in Paralichthys olivaceus: antipain (98.91% inhibition at 0.1 mM) [Je 2009]; Aprotinin (25.08% inhibition at 0.1 mM) [Je 2009]; chymostatin (44.58% inhibition at 0.1 mM) [Je 2009]; Co2+ (5.09% residual activity at 5 mM) [Je 2009]; Cu2+ (24.86% residual activity at 5 mM) [Je 2009]; E-64 (60.15% inhibition at 0.5 mM) [Je 2009]; EDTA (3.72% inhibition at 0.1 mM) [Je 2009]; Hg2+ (25.27% residual activity at 5 mM) [Je 2009]; leupeptin (complete inhibition at 0.1 mM) [Je 2009]; not inhibited by EGTA and 1,10-phenanthroline [Je 2009]; pepstatin A (17.29% inhibition at 0.1 mM) [Je 2009]; phenylmethylsulfonyl fluoride (53.68% inhibition at 0.1 mM) [Je 2009]; SDS (77.28% residual activity at 0.05% (w/v)) [Je 2009]; Zn2+ (47.5% residual activity at 5 mM) [Je 2009]
Function in Paralichthys olivaceus: physiological function (cathepsin K may play a role in the immune system of fish skin and muscle, in addition to its principal bone-specific function as a collagenolytic enzyme) [Je 2009]
Expression in Paralichthys olivaceus: up-regulated (CtK expression is significantly increased in the muscle and gill at 3-24 h post-injection with bacterial lipopolysaccharide) [Je 2009]
Source tissue in Paralichthys olivaceus: bone [Je 2009]; bone marrow (high levels of expression) [Je 2009]; brain [Je 2009]; esophagus [Je 2009]; eye [Je 2009]; gill [Je 2009]; head kidney [Je 2009]; heart [Je 2009]; intestine [Je 2009]; liver [Je 2009]; muscle [Je 2009]; pyloric cecum [Je 2009]; spleen (high levels of expression) [Je 2009]; stomach [Je 2009]
Molecular weight in Paralichthys olivaceus: 50000 Da (His6-tagged fusion protein, SDS-PAGE) [Je 2009]
pH optimum in Paralichthys olivaceus: 8 [Je 2009]
pH range in Paralichthys olivaceus: 6.5-9 [Je 2009]
pH stability in Paralichthys olivaceus: 6 (the activity of cathepsin K is profoundly reduced at pH values of 6.0 (lysosomal pH) and below) [Je 2009]
Cloning in Paralichthys olivaceus: expressed in Escherichia coli strain DH5alphaMCR using the pGEX-4T-1 expression vector system [Je 2009]
Purification in Paralichthys olivaceus: glutathione-Sepharose column chromatography [Je 2009]
Names used in Paralichthys olivaceus: Ctk [Je 2009]

Protein in Canis lupus familiaris: studied in [Gauthier 2008, Schmit 2012]; female beagle dogs [Connor 2009]
Natural substrates and products in Canis lupus familiaris: aggrecan + H2O -> ? (degradation) [Connor 2009]; collagen I + H2O -> ? (Cat K can degrade several bone matrix proteins including type I collagen during osteoclastic bone resorption) [Connor 2009]; collagen II + H2O -> ? (degradation) [Connor 2009]; cathepsin K degrades several bone and cartilage matrix components, it is playing a role in osteoarthritis, enzyme inhibition reduces the degradation process, overview [Connor 2009]; Collagen type I + H2O -> ? [Schmit 2012]
Substrates and products in Canis lupus familiaris: collagen I + H2O -> ? (degradation) [Connor 2009]; Lys-Gln-Lys-Leu-Arg-4-methylcoumarin-7-amide + H2O -> Lys-Gln-Lys-Leu-Arg + 7-amino-4-methylcoumarin [Connor 2009]
Inhibitors (-) in Canis lupus familiaris: balicatib [Gauthier 2008]; L-006235 (shows no selectivity in cell-based assays over cathepsins B, L, and S) [Gauthier 2008]; L-873724 [Gauthier 2008]; odanacatib (i.e. MK-0822, a selective cathepsin K inhibitor, pharmacokinetics of odanacatib) [Gauthier 2008]; relacatib [Gauthier 2008]; SB-553484 (inhibits bone and cartilage degradation in vivo) [Connor 2009]
Expression in Canis lupus familiaris: up-regulated (in osteosarcoma cells, tissue growth factor beta1 induces the secretion of cathepsin K by about 3fold) [Schmit 2012]
Localisation in Canis lupus familiaris: lysosome [Gauthier 2008]; cytoplasmic vesicle [Schmit 2012]
Source tissue in Canis lupus familiaris: hepatocyte [Gauthier 2008]; liver [Gauthier 2008]; osteoclast [Gauthier 2008, Connor 2009, Schmit 2012]; bone [Connor 2009]; cartilage [Connor 2009]; chondrocyte [Connor 2009]; femorotibial joint [Connor 2009]; fibroblast (synovial) [Connor 2009]; synovium [Connor 2009]; tibia [Connor 2009]; Abrams cell [Schmit 2012]; COS-31 cell [Schmit 2012]; D17 cell [Schmit 2012]; HMPOS cell [Schmit 2012]; osteosarcoma cell [Schmit 2012]; POS cell [Schmit 2012]; serum [Schmit 2012]
Subunits in Canis lupus familiaris: x * 37000, inactive propeptide, SDS-PAGE [Schmit 2012]
Molecular weight in Canis lupus familiaris: 37000 Da (x * 37000, inactive propeptide, SDS-PAGE) [Schmit 2012]
pH optimum in Canis lupus familiaris: 6.5 (assay at) [Connor 2009]
Application in Canis lupus familiaris: medicine (cathepsin K inhibitors may aid in the management of canine osteosarcoma-related malignant osteolysis) [Schmit 2012]
Names used in Canis lupus familiaris: Cat K [Gauthier 2008, Connor 2009]; catK [Schmit 2012]

Protein in Macaca fascicularis: studied in [Gauthier 2008, Stroup 2009]
Inhibitors (-) in Macaca fascicularis: balicatib [Gauthier 2008]; L-006235 (shows no selectivity in cell-based assays over cathepsins B, L, and S) [Gauthier 2008]; L-873724 [Gauthier 2008]; odanacatib (i.e. MK-0822, a selective cathepsin K inhibitor) [Gauthier 2008]; relacatib [Gauthier 2008]; relacatib (SB-462795) [Stroup 2009]
Function in Macaca fascicularis: physiological function (cathepsin K is involved in osteoclast-mediated bone resorption) [Stroup 2009]
Localisation in Macaca fascicularis: lysosome [Gauthier 2008]
Source tissue in Macaca fascicularis: hepatocyte [Gauthier 2008]; liver [Gauthier 2008]; osteoclast [Gauthier 2008]
Application in Macaca fascicularis: medicine (treatment with the potent cathepsin K inhibitor relacatib preserves cortical and trabecular bone mass in ovariectomized monkeys) [Stroup 2009]

Protein in Equus caballus: studied in [Vinardell 2009]; CTSK (F7A8R5) [Hussein 2017]
Natural substrates and products in Equus caballus: collagen II + H2O -> ? (cathepsin K is a cysteine protease which can also cleave the triple helix of type II collagen) [Vinardell 2009]; cathepsin K degrades articular cartilage in naturally occurring equine osteoarthritis, it plays a role in both lesional and peri-lesional regions, overview [Vinardell 2009]; cathepsin K degrades articular cartilage in naturally occurring equine osteoarthritis [Vinardell 2009]; type II collagen + H2O -> ? (cathepsin K cleaves the triple helix of type II collagen) [Vinardell 2009]
Substrates and products in Equus caballus: collagen II + H2O -> ? [Vinardell 2009]
Inhibitors (-) in Equus caballus: VEL-0230 (highly selective inhibitor of CatK that significantly decreases bone resorption and increases bone formation biomarkers) [Hussein 2017]
Source tissue in Equus caballus: articular cartilage [Vinardell 2009]; cartilage (articluar, from the metacarpophalangeal and healthy joints, immunohistochemic identification in different regions of the tissue from healthy and osteoarthritic animals, overview) [Vinardell 2009]; osteoclast [Hussein 2017]
Application in Equus caballus: medicine (selective inhibition of cathepsin K has a therapeutic potential for diseases associated with bone loss and osseous inflammation, such as osteoarthritis, periodontitis, and osteoporosis. Cathepsin K inhibition may have anabolic effects on bone and cartilage regeneration that may be explained as a feedback response to cathepsin K depletion. The use of cathepsin K inhibition to reduce inflammation and associated bone resorption in equine osseous disorders may offer advantages to other therapeutics) [Hussein 2017]
Names used in Equus caballus: catK [Hussein 2017]

Protein in Scophthalmus maximus: CTSK (A0A1X9T5Z5) [Tian 2019]
Expression in Scophthalmus maximus: down-regulated (significantly down-regulated in intestine following Gram-negative bacteria Vibrio anguillarum immersion challenge) [Tian 2019]; up-regulated (upregulated in three tissues (gill, skin and intestine) following Gram-positive bacteria Streptococcus iniae immersion challenge) [Tian 2019]
Localisation in Scophthalmus maximus: lysosome [Tian 2019]
Source tissue in Scophthalmus maximus: blood [Tian 2019]; brain (low activity) [Tian 2019]; gill [Tian 2019]; intestine [Tian 2019]; kidney [Tian 2019]; liver (lowest expression level of all the examined tissues) [Tian 2019]; skin [Tian 2019]; spleen (highest expression level of all the examined tissues) [Tian 2019]
Names used in Scophthalmus maximus: CTSK [Tian 2019]

Protein in Macaca mulatta: studied in [Gauthier 2008]
Inhibitors (-) in Macaca mulatta: balicatib [Gauthier 2008]; L-006235 (shows no selectivity in cell-based assays over cathepsins B, L, and S) [Gauthier 2008]; L-873724 (the neutral Cat K inhibitor suppresses biochemical markers of bone resorption in vivo, highly selective for cathespin K over other cathepsins, metabolization, overview) [Gauthier 2008]; odanacatib (i.e. MK-0822, a selective cathepsin K inhibitor, pharmacokinetics of odanacatib) [Gauthier 2008]; relacatib [Gauthier 2008]
Localisation in Macaca mulatta: lysosome [Gauthier 2008]
Source tissue in Macaca mulatta: hepatocyte [Gauthier 2008]; liver [Gauthier 2008]; osteoclast [Gauthier 2008]

Protein in Carassius auratus: A4PBJ5 [Harikrishnan 2010]
Expression in Carassius auratus: down-regulated (cathepsin K expression level is decreased in all tissues at 12 h post-infection with Aeromonas hydrophila) [Harikrishnan 2010]
Source tissue in Carassius auratus: gill [Harikrishnan 2010]; heart (at 3 h post-challenge with Aeromonas hydrophila, the cathepsins K expression is seen only in the heart) [Harikrishnan 2010]; intestine [Harikrishnan 2010]; kidney (highest expression in non-challenged goldfish) [Harikrishnan 2010]; liver [Harikrishnan 2010]; muscle [Harikrishnan 2010]; spleen (In goldfish at 6 h post-infection, the cathepsin K is found all the tissues, except in the spleen) [Harikrishnan 2010]

Protein in Mus musculus DBA/1J: DBA/1J mice [Svelander 2009]
Natural substrates and products in Mus musculus DBA/1J: collagen I + H2O -> ? (inhibition of cathepsin K reduces bone erosion, cartilage degradation and inflammation evoked by collagen-induced arthritis in mice, overview) [Svelander 2009]
Substrates and products in Mus musculus DBA/1J: collagen I + H2O -> ? [Svelander 2009]

Protein in Mus musculus C57BL/6: C57BL/6 mice [Wilson 2009]
Natural substrates and products in Mus musculus C57BL/6: collagen I + H2O -> ? (cathepsin K is responsible for the degradation of type I collagen in osteoclast-mediated bone resorption. Cathepsin K interaction with type I collagen is required for 1. the release of cryptic Arg-Gly-Asp motifs during the initial attachment of osteoclasts and 2. termination of resorption via the creation of autocrine signals originating from type I collagen degradation, overview) [Wilson 2009]
Substrates and products in Mus musculus C57BL/6: collagen I + H2O -> ? [Wilson 2009]

References:
[Marquis 2001a] Marquis, R.W.; Ru, Y.; LoCastro, S.M.; Zeng, J.; et al. Azepanone-based Inhibitors of human and rat cathepsin K (2001), J. Med. Chem., 44, 1380-1395.
[Tavares 2004] Tavares, F.X.; Boncek, V.; Deaton, D.N.; Hassell, A.M.; Long, S.T.; Miller, A.B.; Payne, A.A.; Miller, L.R.; Shewchuk, L.M.; Wells-Knecht, K.; Willard, D.H., Jr.; Wright, L.L.; Zhou, H.Q. Design of potent, selective, and orally bioavailable inhibitors of cysteine protease cathepsin k (2004), J. Med. Chem., 47, 588-599.
[Lecaille 2007] Lecaille, F.; Vandier, C.; Godat, E.; Herve-Grepinet, V.; Broemme, D.; Lalmanach, G. Modulation of hypotensive effects of kinins by cathepsin K (2007), Arch. Biochem. Biophys., 459, 129-136.
[Asagiri 2008] Asagiri, M.; Hirai, T.; Kunigami, T.; Kamano, S.; Gober, H.J.; Okamoto, K.; Nishikawa, K.; Latz, E.; Golenbock, D.T.; Aoki, K.; Ohya, K.; Imai, Y.; Morishita, Y.; Miyazono, K.; Kato, S.; Saftig, P.; Takayanagi, H. Cathepsin K-dependent toll-like receptor 9 signaling revealed in experimental arthritis (2008), Science, 319, 624-627.
[Tsuchiya 2008] Tsuchiya, M.; Akiba, Y.; Takahashi, I.; Sasano, Y.; Kashiwazaki, J.; Tsuchiya, S.; Watanabe, M. Comparison of expression patterns of cathepsin K and MMP-9 in odontoclasts and osteoclasts in physiological root resorption in the rat molar (2008), Arch. Histol. Cytol., 71, 89-100.
[Gauthier 2008] Gauthier, J.Y.; Chauret, N.; Cromlish, W.; Desmarais, S.; Duong, l.e..T.; Falgueyret, J.P.; Kimmel, D.B.; Lamontagne, S.; Leger, S.; LeRiche, T.; Li, C.S.; Masse, F.; McKay, D.J.; Nicoll-Griffith, D.A.; Oballa, R.M.; Palmer, J.T.; Percival, M.D.; Riendeau, D.; Robichaud, J.; Rodan, G.A.; Rodan, S.B.; Seto, C. The discovery of odanacatib (MK-0822), a selective inhibitor of cathepsin K (2008), Bioorg. Med. Chem. Lett., 18, 923-928.
[Boyd 2009] Boyd, M.J.; Crane, S.N.; Robichaud, J.; Scheigetz, J.; Black, W.C.; Chauret, N.; Wang, Q.; Masse, F.; Oballa, R.M. Investigation of ketone warheads as alternatives to the nitrile for preparation of potent and selective cathepsin K inhibitors (2009), Bioorg. Med. Chem. Lett., 19, 675-679.
[Svelander 2009] Svelander, L.; Erlandsson-Harris, H.; Astner, L.; Grabowska, U.; Klareskog, L.; Lindstrom, E.; Hewitt, E. Inhibition of cathepsin K reduces bone erosion, cartilage degradation and inflammation evoked by collagen-induced arthritis in mice (2009), Eur. J. Pharmacol., 613, 155-162.
[Tada 2008] Tada, S.; Tsutsumi, K.; Ishihara, H.; Suzuki, K.; Gohda, K.; Teno, N. Species differences between human and rat in the substrate specificity of cathepsin K (2008), J. Biochem., 144, 499-506.
[Wilson 2009] Wilson, S.R.; Peters, C.; Saftig, P.; Broemme, D. Cathepsin K activity-dependent regulation of osteoclast actin ring formation and bone resorption (2009), J. Biol. Chem., 284, 2584-2592.
[Teno 2008b] Teno, N.; Masuya, K.; Ehara, T.; Kosaka, T.; Miyake, T.; Irie, O.; Hitomi, Y.; Matsuura, N.; Umemura, I.; Iwasaki, G.; Fukaya, H.; Toriyama, K.; Uchiyama, N.; Nonomura, K.; Sugiyama, I.; Kometani, M. Effect of cathepsin K inhibitors on bone resorption (2008), J. Med. Chem., 51, 5459-5462.
[Irie 2008c] Irie, O.; Kosaka, T.; Ehara, T.; Yokokawa, F.; Kanazawa, T.; Hirao, H.; Iwasaki, A.; Sakaki, J.; Teno, N.; Hitomi, Y.; Iwasaki, G.; Fukaya, H.; Nonomura, K.; Tanabe, K.; Koizumi, S.; Uchiyama, N.; Bevan, S.J.; Malcangio, M.; Gentry, C.; Fox, A.J.; Yaqoob, M.; Culshaw, A.J.; Allan Hallett, A.J. Discovery of orally bioavailable cathepsin S inhibitors for the reversal of neuropathic pain (2008), J. Med. Chem., 51, 5502-5505.
[Connor 2009] Connor, J.R.; Lepage, C.; Swift, B.A.; Yamashita, D.; Bendele, A.M.; Maul, D.; Kumar, S. Protective effects of a cathepsin K inhibitor, SB-553484, in the canine partial medial meniscectomy model of osteoarthritis (2009), Osteoarthritis Cartilage, 17, 1236-1243.
[Vinardell 2009] Vinardell, T.; Dejica, V.; Poole, A.R.; Mort, J.S.; Richard, H.; Laverty, S. Evidence to suggest that cathepsin K degrades articular cartilage in naturally occurring equine osteoarthritis (2009), Osteoarthritis Cartilage, 17, 375-383.
[Veber 2009] Veber, D. Factors that influence oral bioavailability: a cathepsin K inhibitor for human studies (2009), Adv. Exp. Med. Biol., 611, 607-610.
[Desmarais 2009] Desmarais, S.; Masse, F.; Percival, M.D. Pharmacological inhibitors to identify roles of cathepsin K in cell-based studies: a comparison of available tools (2009), Biol. Chem., 390, 941-948.
[Stroup 2009] Stroup, G.B.; Kumar, S.; Jerome, C.P. Treatment with a potent cathepsin K inhibitor preserves cortical and trabecular bone mass in ovariectomized monkeys (2009), Calcif. Tissue Int., 85, 344-355.
[Je 2009] Je, J.E.; Ahn, S.J.; Kim, N.Y.; Seo, J.S.; Kim, M.S.; Park, N.G.; Kim, J.K.; Chung, J.K.; Lee, H.H. Molecular cloning, expression analysis and enzymatic characterization of cathepsin K from olive flounder (Paralichthys olivaceus) (2009), Comp. Biochem. Physiol. A, 154, 474-485.
[Yamaguchi 2010] Yamaguchi, M.; Hayashi, M.; Fujita, S.; Yoshida, T.; Utsunomiya, T.; Yamamoto, H.; Kasai, K. Low-energy laser irradiation facilitates the velocity of tooth movement and the expressions of matrix metalloproteinase-9, cathepsin K, and alpha(v) beta(3) integrin in rats (2010), Eur. J. Orthod., 32, 131-139.
[Harikrishnan 2010] Harikrishnan, R.; Kim, M.C.; Kim, J.S.; Han, Y.J.; Jang, I.S.; Balasundaram, C.; Heo, M.S. Immune response and expression analysis of cathepsin K in goldfish during Aeromonas hydrophila infection (2010), Fish Shellfish Immunol., 28, 511-516.
[Balkan 2009] Balkan, W.; Martinez, A.F.; Fernandez, I.; Rodriguez, M.A.; Pang, M.; Troen, B.R. Identification of NFAT binding sites that mediate stimulation of cathepsin K promoter activity by RANK ligand (2009), Gene, 446, 90-98.
[Schmit 2012] Schmit, J.M.; Pondenis, H.C.; Barger, A.M.; Borst, L.B.; Garrett, L.D.; Wypij, J.M.; Neumann, Z.L.; Fan, T.M. Cathepsin K expression and activity in canine osteosarcoma (2012), J. Vet. Intern. Med., 26, 126-134.
[Rodnick 2014] Rodnick, M.E.; Shao, X.; Kozloff, K.M.; Scott, P.J.; Kilbourn, M.R. Carbon-11 labeled cathepsin K inhibitors: syntheses and preliminary in vivo evaluation (2014), Nucl. Med. Biol., 41, 384-389.
[Tian 2019] Tian, M.; Cao, M.; Zhang, L.; Fu, Q.; Yang, N.; Tan, F.; Song, L.; Su, B.; Li, C. Characterization and initial functional analysis of cathepsin K in turbot (Scophthalmus maximus L.) (2019), Fish Shellfish Immunol., 93, 153-160 .
[Hussein 2017] Hussein, H.; Boyaka, P.; Dulin, J.; Russell, D.; Smanik, L.; Azab, M.; Bertone, A.L. Cathepsin K localizes to equine bone in vivo and inhibits bone marrow atem and progenitor cells differentiation in vitro (2017), J. Stem Cells Regen. Med., 13, 45-53 .